Pathway figure: Current model for the Apobec3-dependent NAb response
Paper: Humoral immunity in the Friend retrovirus infection model. Kalani Halemano, et al. Immunol Res. ;55(0):249-260. PMC4003891, F2

Caption: Current model for the Apobec3-dependent NAb response. (Left) In Rfv3 resistant mice, higher levels of the B6 Apobec3 gene results in the release of noninfectious particles that stimulate GC B cells via the TLR7-Myd88 pathway, resulting in a strong NAb response. (Right) In Rfv3 susceptible mice, released infectious particles result in virus replication and immune dysfunction, resulting in a weaker NAb response. Note that during acute infection, similar numbers of FV particles are released independent of B6 Apobec3 activity. Not shown are the infection of other cell types, particularly erythroblasts, myeloid cells and T cells which could all contribute to humoral immune dysfunction in Apobec3/Rfv3 susceptible mice
